superpathway of photosynthetic hydrogen production

Organisms with evidence: Tetradesmus obliquus, Chlamydomonas reinhardtii
Source: PlantCyc 17.0

Identifier: PWY-7731
Pathway class: Hydrogen Production
Sub-pathways: hydrogen production VIII; photosynthesis light reactions I (plastocyanin)
Expected taxonomic range: Chlorophyta; Cyanobacteriota
References: PMID 17885762, 10631256, 15667259, 18245276, 21376011, 19846550, 11706159, 11102662, 16143840, 21605544, 17721788, 11006346

Summary:
Background Unicellular green algae can utilize molecular H2 in the dark to drive cellular metabolism, or evolve H2 in the light with electrons derived from the photosynthetic oxidation of water [PMID 11706159]. H2 is produced anaerobically when mitochondrial respiration is inhibited, and this permits electron flow through the electron transport chain with the concommitant generation of ATP [PMID 11102662]. Molecular oxygen suppresses expression of the genes associated with H2 production and also inhibits the hydrogenase enzyme, hence under aerobic conditions, H2 is not evolved [PMID 16143840]. A prior anaerobic incubation of the algae in the dark can remove this inhibition and induces expression of a [FeFe] hydrogenase. A subsequent illumination then drives H2 evolution for a short period of time, till the release of photosynthetic oxygen inhibits the process. Photosystem II (PSII) mediates the light driven reaction of splitting water molecules into H+ and oxygen. About This Pathway During eukaryotic photosynthesis, electron transport is driven by photons captured by the antenna proteins LHCII/LHCI bound to PSII and PSI respectively. Linear photosynthetic electron transport originating from water oxidation, proceeds via PSII, cytochrome b6-f and PSI to the chloroplast ferredoxin [PMID 21605544]. Ferredoxin can pass electrons to several further acceptors. Under aerobic conditions, most of the electrons are used to reduce NADP+ to NADPH by ferredoxin-NADP+ reductase (FNR). The NADPH is then consumed by reductive CO2 assimilation in the Calvin-Benson-Bassham cycle. The catalytic site, also known as the "hydrogen cluster" (HC) of [FeFe] hydrogenase accepts electrons from reduced ferredoxin [PMID 10631256]. The HC generates molecular H2 utilizing protons as a sink for these high potential-energy electrons [PMID 17721788]. Under conditions that inhibit photosynthesis and generate anoxia, H2 production naturally occurs. This requires a fully active PSI for electron transfer to ferredoxin. PSII activity is partially inhibited by a block in turnover of the D1 protein causing a reduction in photosynthetic oxygen evolution [PMID 11006346]. However, PSII still retains a low level of water oxidation activity, which can feed some electrons into the electron transport chain. When the level of oxygen evolved by PSII drops below respiratory consumption, the cells switch to anaerobic metabolism and express the hydrogenase. The majority of the electrons required for H2 evolution during anoxia come from the redox equivalents of fermentative metabolism. These are supplied into the electron transport chain by an NAD(P)H-plastoquinone-oxidoreductase through non-photochemical PQ reduction. Prior aerobic PSII activity is crucial for build up of the starch and protein required for this. During prolonged fermentative metabolism in Chlamydomonas reinhardtii, formate and ethanol are generated. This creates alternate sources for reduced ferredoxin, which feeds directly into H2 production at the level of the [FeFe] hydrogenase.

Reaction steps:
1. a plastoquinone + NAD(P)H + H+ <=> a plastoquinol + NAD(P)+ (EC 1.6.5.2; RXN-12303)
   enzyme: NAD(P)H: quinone dehydrogenase [Chlamydomonas reinhardtii], encoded by nda2; located in thylakoid membrane; evidence: PMID 19056727. Note: About this Enzyme Found in the thylakoid membranes of algal chloroplasts this NAD(P)H dehydrogenase mediates non-photochemical plastoquinone (PQ) reduction using stromal pyridine nucleotide (NADH or NADPH) electron donors. Non-photochemical reduction of PQ's occurs during starch fermentation under anaerobic conditions and promotes electron flow around PSI. Subsequent to this step, electrons are transferred to ferrodoxin and a Fe-hydrogenase, promoting H2 production. The enzyme contains noncovalently bound FMN as a flavin cofactor and preferentially uses NADH as the electron donor.
[photosynthesis light reactions I (plastocyanin)]
2. hν [cytosol] + 2 plastoquinone + 4 H+ [out] + 2 H2O [in] => 2 plastoquinol + 4 H+ [in] + dioxygen [in] (EC 1.10.3.9; PSII-RXN)
   enzyme: photosystem II [Arabidopsis thaliana], encoded by AT2G28800 + AT3G56650 + AT5G11450 + AT1G77090 + AT1G76450 + AT2G28605 + AT4G15510 + AT1G67740 + ATCG00690 + ATCG00020 + ATCG00270 + AT2G30570 + AT2G06520 + AT1G79040 + AT5G66570 + ATCG00680 + ATCG00280 + ATCG00580 + ATCG00710 + ATCG00080 + AT1G06680 + AT4G21280 + AT1G44575; located in chloroplast thylakoid; evidence: PMID 14871485, 10216153, 16593792, 7816811, 16669773. Note: Photosystem II (PSII) is a pigment protein complex in the thylakoid membrane of cyanobacteria and chloroplasts that drives electron transfer from water to plastoquinone with concommitant oxygen evolution. In higher plants, PSII consists of > 20 subunits, including both membrane integral and extrinsically associated proteins. The PSII reaction center complex is composed of the D1 and D2 proteins, the α and β subunits of cytochrome b559 and the Psbl protein, which is capable of of primary charge separation and subsequent electron transfer. The PSII core complex also contains the light-harvesting chlorophyll a binding proteins CP47 and CP43, the oxygen evolving 33 kD protein, and several low molecular mass proteins. CP47 and CP43 are closely associated with the PSII reaction center complex and are located on opposite sides of the complex. The functional form of PSII in the thylakoid membrane consists of the PSII core and the associated light-harvesting complex (LHC). In PSCII-LHCII supercomplexes, LHCII trimers consisting of Lhcb1 and Lhcb2 anchor to the PSII dimers. The minor antenna complex proteins CP29, CP26 and CP24 may serve as linker proteins between LHCII and PSII.
   enzyme: photosystem II [Chlamydomonas reinhardtii], encoded by CHLREDRAFT_205903 + CHLREDRAFT_184479 + CHLREDRAFT_205752 + CHLREDRAFT_184490 + CHLREDRAFT_184775 + CHLREDRAFT_191690 + CHLREDRAFT_195162 + CHLREDRAFT_184067 + CHLREDRAFT_185533 + CHLREDRAFT_184397; located in thylakoid membrane; evidence: PMID 11532446, 11722166, 18055604, 12163077, 21521792, 10588698. Note: The process of photosynthesis which is central to the presence of life on earth involves the interplay of several reactions. Chloroplasts are the pivotal organelles in this process and they are highly compartmentalized for this function which is mediated by three light dependet complexes. Photosystem I (PSI), photosystem II (PSII), and the cytochrome b6f complex are the three light-dependent complexes, located in the thylakoid membranes, a detailed network of flattened vesicles. Photosystem II is a water oxidizing multisubunit protein complex. A cluster of four manganese atoms bound to the lumenal surface of the complex catalyzes the water oxidizing reaction which is powered by solar energy. The Mn cluster is sequentially oxidized by P680 and a chlorophyll a molecule that acts as the primary electron donor, with pheophytin acting as the primary electron acceptor. All these redox active components of PSII are bound to the two structurally related proteins known as D1 and D2. Associated with the D1/D2 heterodimer are two chlorophyll proteins CP43 and CP47 and at least three extrinsic proteins that protect and optimize the activity of the Mn cluster. These proteins, cytochrome b559 and some other subunits make up the core complex.
   enzyme: plastoquinone oxidoreductase [Chlamydomonas reinhardtii], encoded by psbA (CHRECP057); located in thylakoid membrane, thylakoid lumen. Note: The chloroplast encoded psbA gene in Chlamydomonas reinhardtii expresses a 352 amino acid herbicide binding protein D1, that forms a heterodimer with psbB. D1 is one of the two reaction center proteins of PSII. It provides ligands for the Mn-cluster of the oxygen evolving complex. Herbicides such as atrazine bind to D1 and block electron transport. Together, the psbA/B heterodimer binds P680, the primary electron donor of PSII. They share a non-heme iron and each subunit binds additional chlorophylls and pheophytin.
3. a plastoquinol + 2 oxidized plastocyanin [in] + 2 H+ [out] => a plastoquinone + 4 H+ [in] + 2 reduced plastocyanin [in] (EC 7.1.1.6; PLASTOQUINOL--PLASTOCYANIN-REDUCTASE-RXN)
   enzyme: Cyt b6f [Chlamydomonas reinhardtii], gene not recorded (protein Cyt b₆f complex); evidence: PMID 14647374, 19067956. Note: Each monomeric cytochrome b6f complex is composed of four large subunits (cytochrome b6 (petB), subunit IV (petD), cytochrome f (petA), and the Rieske iron sulfur protein (ISP, PETC) and four small subunits (petG, L, M, and N). Three of this large subunits (petB, petD, and PETC) bind redox active prosthetic groups.
   enzyme: Rieske iron-sulfur subunit of the Cytochrome B6-F complex ,chloroplast precursor [Chlamydomonas reinhardtii], encoded by g11619.t1; evidence: PMID 8125984. Note: Rieske iron-sulfur subunit of the Cytochrome B6-F complex,chloroplast precursor gi:1717956 MapMan: 1.1.3 PS.lightreaction.cytochrome b6/f ProMEX peptides  Uniprot [PMID 18045787] annotation: UCRIA_CHLRE FUNCTION: Component of the cytochrome b6-f complex, which mediates electron transfer between photosystem II (PSII) and photosystem I (PSI), cyclic electron flow around PSI, and state transitions CATALYTIC ACTIVITY: Plastoquinol-1 + 2 oxidized plastocyanin = plastoquinone + 2 reduced plastocyanin COFACTOR: Binds 1 2Fe-2S cluster per subunit SUBUNIT: The 4 large subunits of the cytochrome b6-f complex are cytochrome b6, subunit IV (17 kDa polypeptide, petD), cytochrome f and the Rieske protein, while the 4 small subunits are petG, petL, petM and petN. The complex functions as a dimer SUBCELLULAR LOCATION: Plastid, chloroplast thylakoid membrane; Single-pass membrane protein. Note=The transmembrane helix obliquely spans the membrane in one monomer, and its extrinsic C- terminal domain is part of the other monomer MISCELLANEOUS: This protein is 1 of 2 subunits of the cytochrome b6-f complex that are encoded in the nucleus MISCELLANEOUS: The Rieske iron-sulfur protein is a high potential 2Fe-2S protein SIMILARITY: Contains 1 Rieske domain
4. hν [cytosol] + a reduced plastocyanin [in] + an oxidized ferredoxin [iron-sulfur] cluster [out] => an oxidized plastocyanin [in] + a reduced ferredoxin [iron-sulfur] cluster [out] (EC 1.97.1.12; RXN-15479)
   enzyme: ferredoxin oxidoreductase [Chlamydomonas reinhardtii], encoded by psaC (CHRECP067); located in thylakoid membrane; evidence: PMID 1712288, 8670852, 12417694, 8993322, 9463363, 10438510. Note: Photosystem I subunit VII. Apoprotein for the two 4Fe-4S centers FA and FB of photosystem I (PSI); essential for photochemical activity. FB is the terminal electron acceptor of PSI, donating electrons to ferredoxin. The C-terminus interacts with psaA/B/D and helps assemble the protein into the PSI complex. Required for binding of psaD and psaE to PSI. PSI is a plastocyanin/cytochrome c6-ferredoxin oxidoreductase, converting photonic excitation into a charge separation, which transfers an electron from the donor P700 chlorophyll pair to the spectroscopically characterized acceptors A0, A1, FX, FA and FB in turn.Binds 2 4Fe-4S clusters. Cluster 2 is most probably the spectroscopically characterized electron acceptor FA and cluster 1 is most probably FB. The eukaryotic PSI reaction center is composed of at least 11 subunits (By similarity). MapMan: 1.1.2.2 PS.lightreaction.photosystem I.PSI polypeptide subunits ProMEX peptides
   enzyme: photosystem I [Arabidopsis thaliana], encoded by AT1G08380 + G-668; located in chloroplast thylakoid; evidence: PMID 16401064, 10818090, 20413595, 21424877, 11687208, 10383406, 8534825, 9174349, 16679460, 20807881. Note: The function of PSI is to produce the NADPH necessary for the reduction of CO2 in the Calvin-Benson-Bassham cycle. PSI is a multiprotein complex of up to 15 core subunits and is trimeric in cyanobacteria. In algae and higher plants the PSI core is associated with the peripheral light-harvesting antenna complex I (LHCI) that together form the PSI-LHCI supercomplex. PSI is associated with cofactors, such as chlorophyll, a, β carotene, lipid and iron sulfur clusters. PSI uses solar energy to generate P700. P700 is the primary electron donor that catalyzes electron transfer from plastocyanin or cytochrome c6 to the intermediate electron acceptors A0, A1 and FX. This culminates in the transfer of an electron to NADP+ to form NADPH via ferredoxin and the associated oxidoreductase. P700 is a dimer of chlorophyll a and a' stabilized by PsaA and PsaB. This forms the reaction center (RC) at the core of PSI. PsaF and PsaN are involved in docking plastocyanin or cytochrome c6 to the PSI complex and for efficient electron transfer to P700+. Two 4[FeS] clusters (FA and FB), the terminal electron acceptors bind to peripheral subunit PsaC, which together with PsaD and PsaE forms the docking site for ferredoxin to the PSI complex on the stromal side. PsaG, PsaH, and PsaN are special to eukaryotes and are involved in binding the light harvesting polypeptides. Some newly characterized accessory proteins Inner membrane ALBINO3-like protein 1 and Inner membrane ALBINO3-like protein 2 are crucial in mediating LHC protein integration into the thylakoid membrane. Chaperone proteins that play a pivotal role in the stepwise integration of PSI subunits into a functional complex have recently been elucidated. These include chloroplast encoded Ycf4 and Ycf3, located in the thylakoid membrane that are required for a posttranslational step of PSI assembly.
   enzyme: photosystem I [Chlamydomonas reinhardtii], encoded by psaC (CHRECP067); located in chloroplast thylakoid membrane; evidence: PMID 17476261. Note: PS I is composed of 14 polypeptides: PsaA, B, C, D, E, F, G, H, I, J, K, L, N, and O. Of these, four (psaA, B, C, and J) are encoded by the chloroplast genome. The three of these form the core of the PS I, binding all of the electron cofactors. The psa A/B heterodimer comprises most of the mass of PS I, with seven membrane-inserted polsypeptides (PsaF, G, H, I, J, K, L) on the periphery. PSAG, H, and N are special to eukaryotes and involved in binding LHC polypeptides.
5. NADP+ [out] + H+ [out] + 2 reduced ferredoxin [iron-sulfur] cluster [out] <=> 2 oxidized ferredoxin [iron-sulfur] cluster [out] + NADPH [out] (EC 1.18.1.2; 1.18.1.2-RXN)
   no enzyme is linked to this step in the database
[hydrogen production VIII]
6. 2 reduced ferredoxin [iron-sulfur] cluster + 2 H+ <=> H2 + 2 oxidized ferredoxin [iron-sulfur] cluster (EC 1.12.7.2; HYDROG-RXN)
   enzyme: hydrogenase [Chlamydomonas reinhardtii], encoded by Cre09.g396600; evidence: PMID 12823545, 20726841, 16513746. Note: HYDA2 is an [FeFe] hydrogenase. In Chamydomonas, HYDA1 appears to be the dominant hydrogenase, but, mutant analyses reveal that HYDA2 contributes about 25% of the hydrogenase activity.
   enzyme: ferredoxin hydrogenase [Chlamydomonas reinhardtii], encoded by HYDA1; located in plastid stroma; evidence: PMID 16513746, 21900241, 20463892, 11096090, 17885762, 16660871, 12823545, 19846550. Note: Background Hydrogenases catalyze the reversible reduction of protons to molecular hydrogen. Physiological studies have shown that hydrogen evolution in green algae is coupled to the light reaction of photosynthesis but is inhibited under aerobic conditions. Most hydrogenases are metalloenzymes that contain iron-sulfur clusters. They have been subdivided into two main classes based on the composition of two metal atoms at their active center: [NiFe] hydrogenases and [FeFe] hydrogenases. The [FeFe] hydrogenases have high catalytic activity, but are sensitive to irreversible inactivation by oxygen. They possess only [FeS] clusters and a cofactor with six iron atoms. Unlike [NiFe] hydrogenases, [FeFe] hydrogenases are limited to certain bacteria and a few unicellular eukaryotes [PMID 20463892, 21606330, 20696493]. About This Enzyme The unicellular green algae Chlamydomonas reinhardtii possess a FeFe hydrogenase which is coupled to the photosynthetic electron transport chain. This Fe-hydrogenase located in the chloroplast, is extremely oxygen sensitive, and both enzyme activity and transcription are inhibited by molecular oxygen. Therefore, very little H2 is evolved in Chlamydomonas reinhardtii under normal growth conditions. Its expression is induced in the dark under anaerobic conditions and reduced ferredoxin serves as the electron donor for H2 evolution. It was recently found that Chlamydomonas reinhardtii express a second [FeFe] hydrogenase gene Cre09.g396600. HydA2 is also expressed under anaerobic conditions. The physiological relevance of this second hydrogenase in Chlamydomonas reinhardtii is not yet known. The ferredoxin PETF appears to be required for efficient electron transfer between photosystem I and HydA1.
   enzyme: hydrogenase [Chlamydomonas reinhardtii], encoded by HYDA1; activated by Fe-hydrogenase assembly protein; located in plastid stroma; evidence: PMID 16513746, 21900241, 20463892, 11096090, 17885762, 16660871, 12823545, 19846550. Note: Background Hydrogenases catalyze the reversible reduction of protons to molecular hydrogen. Physiological studies have shown that hydrogen evolution in green algae is coupled to the light reaction of photosynthesis but is inhibited under aerobic conditions. Most hydrogenases are metalloenzymes that contain iron-sulfur clusters. They have been subdivided into two main classes based on the composition of two metal atoms at their active center: [NiFe] hydrogenases and [FeFe] hydrogenases. The [FeFe] hydrogenases have high catalytic activity, but are sensitive to irreversible inactivation by oxygen. They possess only [FeS] clusters and a cofactor with six iron atoms. Unlike [NiFe] hydrogenases, [FeFe] hydrogenases are limited to certain bacteria and a few unicellular eukaryotes [PMID 20463892, 21606330, 20696493]. About This Enzyme The unicellular green algae Chlamydomonas reinhardtii possess a FeFe hydrogenase which is coupled to the photosynthetic electron transport chain. This Fe-hydrogenase located in the chloroplast, is extremely oxygen sensitive, and both enzyme activity and transcription are inhibited by molecular oxygen. Therefore, very little H2 is evolved in Chlamydomonas reinhardtii under normal growth conditions. Its expression is induced in the dark under anaerobic conditions and reduced ferredoxin serves as the electron donor for H2 evolution. It was recently found that Chlamydomonas reinhardtii express a second [FeFe] hydrogenase gene Cre09.g396600. HydA2 is also expressed under anaerobic conditions. The physiological relevance of this second hydrogenase in Chlamydomonas reinhardtii is not yet known. The ferredoxin PETF appears to be required for efficient electron transfer between photosystem I and HydA1.

Genes (41): nda2, AT2G28800, AT3G56650, AT5G11450, AT1G77090, AT1G76450, AT2G28605, AT4G15510, AT1G67740, ATCG00690, ATCG00020, ATCG00270, AT2G30570, AT2G06520, AT1G79040, AT5G66570, ATCG00680, ATCG00280, ATCG00580, ATCG00710, ATCG00080, AT1G06680, AT4G21280, AT1G44575, CHLREDRAFT_205903, CHLREDRAFT_184479, CHLREDRAFT_205752, CHLREDRAFT_184490, CHLREDRAFT_184775, CHLREDRAFT_191690, CHLREDRAFT_195162, CHLREDRAFT_184067, CHLREDRAFT_185533, CHLREDRAFT_184397, psbA, g11619.t1, psaC, AT1G08380, G-668, Cre09.g396600, HYDA1
